A KEGG ortholog group

Reactions catalysed:
- 5-epi-Valiolone <=> Valienone + H2O (R11233)

Pathways:
- Acarbose and validamycin biosynthesis (map00525)
- Metabolic pathways (map01100)
- Biosynthesis of secondary metabolites (map01110)

Modules:
- Validamycin A biosynthesis, sedoheptulopyranose-7P => validamycin A (M00815)

This ortholog is 5-epi-valiolone dehydratase.
KEGG ortholog K20432
Symbol: valK
EC: 4.2.1.-

Cross-references:
- COG: COG0702

References:
- Bai L et al. Functional analysis of the validamycin biosynthetic gene cluster and engineered production of validoxylamine A. Chem Biol 13:387-97 (2006) doi:10.1016/j.chembiol.2006.02.002
- Cui L et al. De Novo Biosynthesis of beta-Valienamine in Engineered Streptomyces hygroscopicus 5008. ACS Synth Biol 5:15-20 (2016) doi:10.1021/acssynbio.5b00138
